Relations of Homo sapiens HLA-DRB1 in Comparative Toxicogenomics Database, through Pathway Commons
Pathway Commons computed the links between genes from records about chemicals. Many just mean that two genes share a chemical or a treatment in the cited papers.

HLA-DRB1 catalyses a step that precedes the step catalysed by AGT [PMID 17075829, 17666345]; IFNG [PMID 17075829, 28242320, 34352350]; INS [PMID 17075829, 20960276, 26364587]; MPO [PMID 17075829, 34085520]; NOS3 [PMID 17075829, 20562903]; TNF [PMID 17075829, 32613688].
HLA-DRB1 changes the state of BID [PMID 15126337, 17075829]; CASP3 [PMID 10222263, 15126337, 17075829]; CASP7 [PMID 10222263, 17075829]; CCL5 [PMID 13678430, 17075829]; CXCL10 [PMID 13678430, 17075829]; CYCS [PMID 10222263, 10356289, 10358093, 17075829]; GUCY1A1 [PMID 17075829]; GUCY1B1 [PMID 17075829]; HPRT1 [PMID 17075829, 22303861, 28454271]; IDO1 [PMID 16834326, 17075829]; IFNG [PMID 13678430, 17075829]; IL10 [PMID 13678430, 17075829]; IL5 [PMID 13678430, 17075829]; MT1A [PMID 10548558, 17075829]; PARP1 [PMID 10811113, 15126337, 16024610, 17075829]; PTK2 [PMID 1883394, 8125934, 9388267, 9706149, 9755104, 9846481 and 22 more]; TK1 [PMID 17075829, 22303861, 28454271]; TNF [PMID 13678430, 17075829].
HLA-DRB1 controls consumption of ethanol [PMID 17075829].
HLA-DRB1 controls production of nitric oxide [PMID 17075829].
HLA-DRB1 has its expression controlled by EGF [PMID 24758408].
HLA-DRB1 is affected by 17beta-estradiol [PMID 20660070, 24758408]; 4,4'-sulfonyldiphenol [PMID 31601247]; Arsenic [PMID 18414638, 28793237]; EC 3.4.15.1 (peptidyl-dipeptidase A) inhibitor [PMID 25811541]; Gold [PMID 36057382]; Lactic Acid [PMID 30851411]; N-methyl-N'-nitro-N-nitrosoguanidine [PMID 12634122]; benzo[a]pyrene [PMID 20106945, 27901495, 32234424]; beryllium sulfate [PMID 16314022]; bis(2-chloroethyl) sulfide [PMID 31515601]; bisphenol A [PMID 31601247]; cefepime [PMID 25811541]; celecoxib [PMID 25811541]; ciprofloxacin [PMID 25811541]; clindamycin [PMID 25811541]; cyclosporin A [PMID 20106945, 27989131]; dexamethasone [PMID 31515601]; diclofenac [PMID 25811541]; diltiazem [PMID 25811541]; ethylparaben [PMID 37690743]; fulvestrant [PMID 31601247]; gefitinib [PMID 25811541]; hydrochlorothiazide [PMID 25811541]; irinotecan [PMID 18927307]; lead(0) [PMID 19921347, 28903495].
HLA-DRB1 is affected by metronidazole [PMID 25811541]; ozone [PMID 23033980]; paracetamol [PMID 29067470]; perfluorobutyric acid [PMID 36251517]; perfluorooctanoic acid [PMID 36251517]; progesterone [PMID 20660070]; tamoxifen [PMID 25811541]; temozolomide [PMID 31758290]; triclosan [PMID 30510588]; valproic acid [PMID 25979313, 34742744]; zoledronic acid [PMID 24714768].